NQO2: innate immunity interactions
Curated in InnateDB. Organism: Homo sapiens.

- NQO2 physically associates with CEBPA (physical association). anti bait coimmunoprecipitation, myeloblast, promyelocytic leukemia cell line, PMID 24142791